Candidate Homo sapiens genes, from OCR of the figure and alias matching: NES, MAGI3, CTNNB1
Candidate Mus musculus genes, from OCR of the figure and alias matching: Nes, Magi3, Ctnnb1

Caption: HPV18 rather than HPV16 is significantly associated with activation of Wnt/β‐catenin signaling in CC specimens. (A) Wnt/β‐catenin signaling activation is positively correlated with HPV18 infection in CC specimens. The gene signatures of Wnt/β‐catenin signaling activation were enriched in the groups of patients with HPV18 infection. The CC samples of HPV18 positive and HPV18 negative were collected from TCGA database, and Wnt pathway activation was analyzed by GSEA. (B) The gene signatures of Wnt/β‐catenin signaling activation were enriched in the HPV18 E6+ group than that in the HPV16 E6+ group; the CC data (< 43.5 years old, median age) from TCGA database were analyzed by GSEA. (C) Schematic illustration of the mechanism of CC development due to HPV18 infection via downregulation of MAGI3 and activation of Wnt/β‐catenin signaling.
Paper: Reduced MAGI3 level by HPV18E6 contributes to Wnt/β‐catenin signaling activation and cervical cancer progression. Zhuoli Yang, et al. FEBS Open Bio. 2021 Nov;11(11):3051-3062. PMC8564337, F6
Pathway figure: Reduced MAGI3 level by HPV18E6 contributes to Wnt/B‐catenin signaling activation and cervical cancer progression
